Type: natural product

Targets:
- A2A receptor [ADORA2A] (antagonist; pKi 4.4; human; PMID 8691424)
- A3 receptor [ADORA3] (antagonist; pKi 4.2; human; PMID 8691424)

Ligand: visnagin